Pathway: tetrahydrofolate interconversion
Organism: Buchnera aphidicola subsp. Cinara cedri (strain Cc)

Class: One-carbon metabolism

Member: Bifunctional protein FolD, gene folD (BCc_305), UniProt Q057D7, EC 1.5.1.5, 3.5.4.9
  (6R)-5,10-methylene-5,6,7,8-tetrahydrofolate + NADP(+) = (6R)-5,10-methenyltetrahydrofolate + NADPH [RHEA:22812]
  (6R)-5,10-methenyltetrahydrofolate + H2O = (6R)-10-formyltetrahydrofolate + H(+) [RHEA:23700]
  Evidence for the pathway: by sequence model
Member: Serine hydroxymethyltransferase, gene glyA (BCc_178), UniProt Q057P9, EC 2.1.2.1
  (6R)-5,10-methylene-5,6,7,8-tetrahydrofolate + glycine + H2O = (6S)-5,6,7,8-tetrahydrofolate + L-serine [RHEA:15481]
  Cofactors: pyridoxal 5'-phosphate
  Location: Cytoplasm
  Function: Catalyzes the reversible interconversion of serine and glycine with tetrahydrofolate (THF) serving as the one-carbon carrier. This reaction serves as the major source of one-carbon groups required for the biosynthesis of purines, thymidylate, methionine, and other important biomolecules. Also exhibits THF-independent aldolase activity toward beta-hydroxyamino acids, producing glycine and aldehydes, via a retro-aldol mechanism.
  Evidence for the pathway: by sequence model
